Relations of Homo sapiens B4GALT4 in KEGG, through Pathway Commons
Pathway Commons derived these pairs by rule from the database's reactions. Any PMIDs belong to those reactions, and may not test the pair.

B4GALT4 catalyses a step that follows the step catalysed by PLOD3.
B4GALT4 catalyses a step that precedes the step catalysed by AK3; B3GLCT; ENTPD3; ENTPD5; EXTL3; GBGT1; GCNT3; GCNT4; GXYLT1; LFNG; MGAT5B; OGT; PLOD3; PNPT1; POGLUT1; POMGNT1.